Pathway figure: A schematic diagram illustrating the effect of diabetes on apoptosis of granulosa cells and ovarian angiogenesis in ovary
Paper: Diabetes Induces Abnormal Ovarian Function via Triggering Apoptosis of Granulosa Cells and Suppressing Ovarian Angiogenesis. Yanqing Wu, et al. Int J Biol Sci. 2017;13(10):1297-1308. PMC5666528, Figure 7
Text mining of the figure suggests these Homo sapiens genes: HIF1A, VEGFD, ARNT, PGF, VEGFA, VEGFC, VEGFB

Caption: A schematic diagram illustrating the effect of diabetes on apoptosis of granulosa cells and ovarian angiogenesis in ovary. Type 2 diabetes not only induced oxidative stress, then triggered DNA damage and ER stress, thereby led to GCs apoptosis, but also inhibited HIF1α-VEGF signaling pathway and subsequently suppressed ovarian angiogenesis, consequently induced abnormal ovarian function.
